Network: AFB1 to DNA adducts
KEGG network element N01378, Homo sapiens
Type: Env factor

Definition:
AFB1 -- (CYP3A4,CYP1A2) -> AFB1-exo-8,9-epoxide == DNA

Steps:
1. AFB1 (Aflatoxin B1) is converted or moved to AFB1-exo-8,9-epoxide (Aflatoxin B1-exo-8, 9-epoxide) by (CYP3A4,CYP1A2).
2. AFB1-exo-8,9-epoxide forms a complex with DNA.

Perturbants:
  C06800 (AFB1)  Aflatoxin B1

Metabolites:
  Aflatoxin B1-exo-8,9-epoxide (C19586)
  DNA (C00039)

Genes:
  CYP3A4; cytochrome P450 family 3 subfamily A member 4 (GeneID 1576)
  CYP1A2; cytochrome P450 family 1 subfamily A member 2 (GeneID 1544)

Network maps:
  DNA adduct formation (cancer) (nt06250)

Pathways:
  Chemical carcinogenesis - DNA adducts (hsa05204)

Diseases:
  Hepatocellular carcinoma (H00048)
  Non-small cell lung cancer (H00014)
  Small cell lung cancer (H00013)

References:
  Wild CP and Turner PC. The toxicology of aflatoxins as a basis for public health decisions. Mutagenesis 17:471-81 (2002) doi:10.1093/mutage/17.6.471
  Kobertz WR et al. An intercalation inhibitor altering the target selectivity of DNA damaging agents: synthesis of site-specific aflatoxin B1 adducts in a p53 mutational hotspot. Proc Natl Acad Sci U S A 94:9579-84 (1997) PMID:9275165
  Bailey EA et al. A viral genome containing an unstable aflatoxin B1-N7-guanine DNA adduct situated at a unique site. Nucleic Acids Res 24:2821-8 (1996) PMID:8759017
  Marchese S et al. Aflatoxin B1 and M1: Biological Properties and Their Involvement in Cancer Development. Toxins (Basel) 10:214 (2018) doi:10.3390/toxins10060214
